2-oxo-3-hydroxy-propane-1-sulfonate (cpd23539) in ModelSEED biochemistry

formula C3H5O5S, charge -1, mass 154.0; SMILES O=C(CO)CS(=O)(=O)[O-]; InChIKey MZULZEBLIRPPES-UHFFFAOYSA-M

Synonyms: 1-hydroxy-2-oxo-3-sulfopropane

MetaCyc CPD-12694

Formed in:
- NADP + (S)-2,3-dihydroxypropane-1-sulfonate <=> NADPH + H+ + 2-oxo-3-hydroxy-propane-1-sulfonate (rxn22083)
Consumed in:
- NADH + H+ + 2-oxo-3-hydroxy-propane-1-sulfonate <=> NAD + (R)-2,3-Dihydroxypropane-1-sulfonate (rxn22084)